A KEGG ortholog group

Functional classification
  KEGG Orthology (KO) > Brite Hierarchies > Protein families: signaling and cellular processes > Cilium and associated proteins
  Cilium and associated proteins > Primary cilia and associated proteins > Other primary cilia associated proteins

Name of this ortholog: sodium channel and clathrin linker 1
KEGG ortholog K25400
Symbol: SCLT1

Genes in model organisms
  Homo sapiens (human): SCLT1
  Mus musculus (house mouse): Sclt1
  Rattus norvegicus (rat): Sclt1
  Danio rerio (zebrafish): sclt1

References
  Tanos BE et al. Centriole distal appendages promote membrane docking, leading to cilia initiation. Genes Dev 27:163-8 (2013) PMID:23348840
